L-methionine biosynthesis via salvage pathway in Escherichia coli (strain K12 / DH10B)

Class: Amino-acid biosynthesis

Sub-pathway: S-methyl-5-thio-alpha-D-ribose 1-phosphate from S-methyl-5'-thioadenosine (hydrolase route)
Step 1 of 2: 5'-methylthioadenosine/S-adenosylhomocysteine nucleosidase, gene mtnN (ECDH10B_0139), UniProt B1XD29, EC 3.2.2.9
  S-adenosyl-L-homocysteine + H2O = S-(5-deoxy-D-ribos-5-yl)-L-homocysteine + adenine [RHEA:17805]
  S-methyl-5'-thioadenosine + H2O = 5-(methylsulfanyl)-D-ribose + adenine [RHEA:13617]
  5'-deoxyadenosine + H2O => 5-deoxy-D-ribose + adenine [RHEA:29859]
  Function: Catalyzes the irreversible cleavage of the glycosidic bond in both 5'-methylthioadenosine (MTA) and S-adenosylhomocysteine (SAH/AdoHcy) to adenine and the corresponding thioribose, 5'-methylthioribose and S-ribosylhomocysteine, respectively. Also cleaves 5'-deoxyadenosine, a toxic by-product of radical S-adenosylmethionine (SAM) enzymes, into 5-deoxyribose and adenine. Thus, is required for in vivo function of the radical SAM enzymes biotin synthase and lipoic acid synthase, that are inhibited by 5'-deoxyadenosine accumulation.
  Evidence for the pathway: by sequence model
